Reaction catalysed:
- a D-hexose + an acyl phosphate = a D-hexose phosphate + a carboxylate + H(+)
Rhea reactions: a D-hexose + an acyl phosphate = a D-hexose phosphate + a carboxylate + H(+) (RHEA:13077)

This is EC 2.7.1.61, acyl-phosphate--hexose phosphotransferase.
Class: Transferases (EC 2.-.-.-) > Transferring phosphorus-containing groups (EC 2.7.-.-) > Phosphotransferases with an alcohol group as acceptor (EC 2.7.1.-)
Comments:
- Phosphorylates D-glucose and D-mannose on O-6, and D-fructose on O-1 or O-6.
